Pathway figure: Neural redox reactions
Paper: Activation of the hypothalamic-pituitary-adrenal stress axis induces cellular oxidative stress. Jereme G. Spiers, et al. Front Neurosci. 2014;8:456. PMC4298223, Figure 1

Caption: Schematic representation of neural redox reactions. Stress causes an increase in corticosterone which activates cytosolic glucocorticoid receptors (GR). These translocate into the nucleus to modulate gene transcription through glucocorticoid responsive elements (GRE), or co-localize with the anti-apoptotic Bcl-2 protein and translocate into the mitochondria. This increases mitochondrial membrane potential, calcium holding capacity, and mitochondrial oxidation. The increase in cellular metabolic rate promotes ATP synthesis in addition to spontaneous superoxide (O−2) production via complex I and III of the electron transport chain. This is dismutated to hydrogen peroxide (H2O2) by manganese superoxide dismutase (Mn-SOD) and can be further converted to hydroxyl radical (OH−) or reduced to water by the mitochondrial antioxidant pathway. In the cytosol, a major source of superoxide production is via the oxidation of NADPH via NADPH oxidase. Cytosolic superoxide is dismutated to hydrogen peroxide by copper, zinc-superoxide dismutase (Cu, Zn-SOD). Hydrogen peroxide is neutralized by catalase (CAT) or glutathione peroxidase (GPx) which oxidizes the reduced form of glutathione (GSH) to oxidized glutathione (GSSG). GSH is then regenerated from GSSG via the glutathione reductase (GSR) enzymatic system. Hydrogen peroxide can also interact with superoxide radicals and/or transition metals such as Fe2+ or Cu2+ to produce the highly toxic hydroxyl radical by Haber-Weiss and Fenton chemistry. An increase in the production of superoxide, hydrogen peroxide, and hydroxyl radicals leads to a state of cellular oxidative stress which causes oxidative damage to DNA, protein carbonyl formation, and membrane lipid peroxidation (LPO). Hydrogen peroxide is membrane permeable and moves freely from mitochondrial to cytosolic compartments, in addition to traversing the extracellular space to affect neighboring neurons and glial cells. Superoxide radicals can also induce oxidative stress in neighboring cells by diffusing through membrane-bound anion channels. The majority of neuronal and astrocytic reactive oxygen species are produced by mitochondrial oxidation, while other cell types such as microglia rely heavily on the cytosolic NADPH-oxidase system to produce a respiratory burst in response to invading pathogens. However, in comparison to glial cells, neurons display a relatively poor expression of endogenous antioxidants, making them more vulnerable to oxidative stress.
